CCR9: pathway-derived functional interactions
Reactome functional interaction network. Organism: Homo sapiens.

CCR9 is functionally linked, without direction, to [same complex, shared input] CCL25, GNAI1, GNAI2, GNAI3, GNAT3, GNB1, GNG2.
CCR9 is inhibited by (-) [inhibition] GPSM1, GPSM3.